Oxidative phosphorylation in Choristoneura fumiferana (Spruce budworm moth) (Archips fumiferana)

Class: Energy metabolism

Member: Cytochrome c oxidase subunit 1, gene COI, UniProt P50669, EC 7.1.1.9
  4 Fe(II)-[cytochrome c] + O2 + 8 H(+)(in) => 4 Fe(III)-[cytochrome c] + 2 H2O + 4 H(+)(out) [RHEA:11436]
  Cofactors: heme, Cu cation
  Location: Mitochondrion inner membrane; Multi-pass membrane protein
  Function: Component of the cytochrome c oxidase, the last enzyme in the mitochondrial electron transport chain which drives oxidative phosphorylation. The respiratory chain contains 3 multisubunit complexes succinate dehydrogenase (complex II, CII), ubiquinol-cytochrome c oxidoreductase (cytochrome b-c1 complex, complex III, CIII) and cytochrome c oxidase (complex IV, CIV), that cooperate to transfer electrons derived from NADH and succinate to molecular oxygen, creating an electrochemical gradient over the inner membrane that drives transmembrane transport and the ATP synthase. Cytochrome c oxidase is the component of the respiratory chain that catalyzes the reduction of oxygen to water. Electrons originating from reduced cytochrome c in the intermembrane space (IMS) are transferred via the dinuclear copper A center (CU(A)) of subunit 2 and heme A of subunit 1 to the active site in subunit 1, a binuclear center (BNC) formed by heme A3 and copper B (CU(B)). The BNC reduces molecular oxygen to 2 water molecules using 4 electrons from cytochrome c in the IMS and 4 protons from the mitochondrial matrix.
  Evidence for the pathway: by similarity
